# HOXB6 (homeobox B6)

Organism: Homo sapiens
Source: CollecTRI
Content: signed transcription factor to target gene interactions collected from curated and text-mined resources

Repressed targets (2):
- HBG1 (hemoglobin subunit gamma 1): SIGNOR; PMID 15269212
- HBA2 (hemoglobin subunit alpha 2): SIGNOR; PMID 15269212

Targets with no sign in the literature, counted as activated by default (3):
- HOXB6 (homeobox B6): ExTRI; PMID 8104549
- KDR (kinase insert domain receptor): ExTRI; PMID 23438573
- USF2 (upstream transcription factor 2, c-fos interacting): ExTRI; PMID 11313255
